Curated chemical-gene interactions, Comparative Toxicogenomics Database
Organism: Rattus norvegicus

The compound affects the expression of protein:
- Arpc5, Bcl2, Col2a1, H2ax, Mmp13, Sirt6 (PMID 38278314)

The compound results in increased expression of protein:
- Hmox1, Nfe2l2 (PMID 38278314)

Interactions in context:
- the compound inhibits the reaction [IL1B protein results in decreased expression of ACAN protein] (PMID 38278314)
- the compound inhibits the reaction [IL1B protein results in increased expression of ADAMTS5 protein] (PMID 38278314)
- the compound inhibits the reaction [IL1B protein results in increased expression of ARPC5 protein] (PMID 38278314)
- the compound inhibits the reaction [IL1B protein results in increased expression of BAX protein] (PMID 38278314)
- the compound inhibits the reaction [IL1B protein results in decreased expression of BCL2 protein] (PMID 38278314)
- the compound inhibits the reaction [IL1B protein results in increased expression of CDKN1A protein] (PMID 38278314)
- the compound inhibits the reaction [IL1B protein results in decreased expression of COL2A1 protein] (PMID 38278314)
- the compound inhibits the reaction [IL1B protein results in increased expression of H2AX protein] (PMID 38278314)
- the compound inhibits the reaction [IL1B protein results in decreased expression of SIRT6 protein] (PMID 38278314)
- the compound inhibits the reaction [IL1B protein results in increased expression of MMP13 protein] (PMID 38278314)
- the compound inhibits the reaction [IL1B protein results in increased expression of NOS2 protein] (PMID 38278314)
- the compound inhibits the reaction [IL1B protein results in increased expression of PTGS2 protein] (PMID 38278314)

Effects on cell and tissue processes:
- the compound inhibits the reaction [IL1B protein results in increased negative regulation of mitochondrial membrane potential], in Chondrocytes, Cells, Cultured (PMID 38278314)
- the compound inhibits the reaction [IL1B protein results in increased positive regulation of cellular senescence], in Chondrocytes, Cells, Cultured (PMID 38278314)

Compound: MDL-800 (MeSH C000712978)
